# S-adenosyl-L-methionine:deacetylisoipecoside 6-O-methyltransferase
KEGG reaction R11681

[Equation]
Deacetylisoipecoside + S-Adenosyl-L-methionine <=> 6-O-Methyldeacetylisoipecoside + S-Adenosyl-L-homocysteine

[Compounds]
  S-Adenosyl-L-methionine (C00019, C15H22N6O5S)
  S-Adenosyl-L-homocysteine (C00021, C14H20N6O5S)
  Deacetylisoipecoside (C07304, C25H33NO11)
  6-O-Methyldeacetylisoipecoside (C21566, C26H35NO11)

[Substrate-product pairs]
  Deacetylisoipecoside / 6-O-Methyldeacetylisoipecoside (RC00392)

[Pathways]
  Isoquinoline alkaloid biosynthesis (map00950)
  Biosynthesis of secondary metabolites (map01110)

[Enzymes]
  (EC 2.1.1.-)

[Orthologs]
  7'-O-demethylcephaeline/cephaeline O-methyltransferase (OMT, K22091)
